SynGO synapse annotation of RAP2A
Organism: Homo sapiens
Type: Gene Ontology causal activity model
Rationale: C. elegans RAP-2 GTPase (rap-2) is involved in regulating synapse formation. RAP-2 null mutants and gain-of-function mutants (constitutive GTP-form of rap2) exhibit synaptic tiling defects indicating that the cycling between GTP- and GDP-forms is required for the regulation of spatial patterning of synapses (Fig. 1). Expression of rap-2 in the postsynaptic muscle cells cannot rescue the tiling defect, whereas presynaptic expression in DA neurons can rescue the phenotype (Fig. 2). Fluorescence Lifetime Imaging Microscopy (FLIM)-based FRET (Förster Resonance Energy Transfer) measurements using human EGFP-Rap2A were performed to test the localization of Rap-2 activity with the help of a construct (mRFP-RaIGDS(RBD)-mRFP) that specifically binds to GFP-Rap2, but not GDP-Rap2 (Assay explained in Fig. 4A). Human Rap2 had higher activity in synaptic regions compared to non-synaptic domains (Fig. 4). 19/01/2021 Dnyanada: As Human Rap2a cDNA was used for generating RAP2A mutant c.elegans lines, P10114 (RAP2A_HUMAN) was chosen.. Experimental description: All C. elegans strains were derived from Bristol N2 and raised on OP50 Escherichia coli-seeded nematode growth medium (NGM) plates at 20C and maintained as described previously (Brenner, 1974). human Rap2a cDNA was used for the FRET experiments.
Gene products: RAP2A

Annotated activities:
1. activity of RAP2A [confocal microscopy, direct assay, knockout, over expression analysis: PMID 30063210]
   part of: regulation of synapse assembly [PMID 30063210]